Pathway: dTMP biosynthesis via salvage pathway
Organism: Shewanella loihica (strain ATCC BAA-1088 / PV-4)

Class: Pyrimidine metabolism

Sub-pathway: dTMP from thymine
Step 1 of 2: Thymidine phosphorylase, gene deoA (Shew_2814), UniProt A3QGT2, EC 2.4.2.4
  thymidine + phosphate = 2-deoxy-alpha-D-ribose 1-phosphate + thymine [RHEA:16037]
  Evidence for the pathway: by sequence model
